3,4-Dihydroxy-9,10-secoandrosta-1,3,5(10)-triene-9,17-dione (cpd02912) in ModelSEED biochemistry

formula C19H24O4, charge 0, mass 316.0; SMILES Cc1ccc(O)c(O)c1CC[C@@H]1C(=O)CC[C@]2(C)C(=O)CC[C@@H]12; InChIKey YUHVBHDSVLKFNI-NJSLBKSFSA-N

Synonyms: 3,4-DHSA

KEGG C04793; MetaCyc CPD-13709; ChEBI 15896

Formed in:
- O2 + FMNH2 + 3-Hydroxy-9,10-secoandrosta-1,3,5(10)-triene-9,17-dione => H2O + FMN + 3,4-Dihydroxy-9,10-secoandrosta-1,3,5(10)-triene-9,17-dione (rxn16660, EC 1.14.14.12)
- O2 + FMNH2 + 3-hydroxy-9,10-secoandrosta-1,3,5(10)-triene-9,17-dione => H2O + FMN + 3,4-Dihydroxy-9,10-secoandrosta-1,3,5(10)-triene-9,17-dione (rxn50025)
Consumed in:
- O2 + 3,4-Dihydroxy-9,10-secoandrosta-1,3,5(10)-triene-9,17-dione => H+ + 3-Hydroxy-5,9,17-trioxo-4,5:9,10-disecoandrosta-1(10),2-dien-4-oate (rxn03152, EC 1.13.11.25)